BioModels BIOMD0000000925, file Dunster2016_Nondimensional_Model (1).xml: Dunster2016 - Nondimensional Coagulation Model

Publication: doi:10.1093/imamat/hxw007
Annotated as: GO:0007596

We undertake a mathematical investigation of a model for the generation of thrombin, an enzyme central to haemostatic blood coagulation, as well as to thrombotic disorders, that is the end product of a complicated protein cascade with multiple feedbacks that ensures its production in the right place at the right time. In a laboratory setting, its central role is reflected in thrombin evolution over time being used as a measure of the ability of a patient's blood to clot. Here, we present a model for the generation of thrombin (based on earlier work) and analyse it using the method of matched asymptotic expansions to derive a sequence of simplified models that characterize the roles of distinct interactions over various timescales. In particular, we are able through the asymptotic analysis to provide simplified models that are an excellent substitute for the full model (capturing the explosive growth and decay of thrombin) and approximations for the key experimental measurements used to describe thrombin's characteristic evolution over time. The asymptotic results are validated against numerical simulations.
Publication: Mathematical modelling of thrombin generation: asymptotic analysis and pathway characterization | J. L. Dunster, J. R. King | IMA Journal of Applied Mathematics , 2/ 2017 , Volume 82 , Issue 1 , pages: 60-96 , DOI: 10.1093/imamat/hxw007 | Department of Mathematics and Statistics, Institute for Cardiovascular and Metabolic Research, School of Biological Sciences, University of Reading, Reading, UK. | We undertake a mathematical investigation of a model for the generation of thrombin, an enzyme central to haemostatic blood coagulation, as well as to thrombotic disorders, that is the end product of a complicated protein cascade with multiple feedbacks that ensures its production in the right place at the right time. In a laboratory setting, its central role is reflected in thrombin evolution over time being used as a measure of the ability of a patient's blood to clot. Here, we present a model for the generation of thrombin (based on earlier work) and analyse it using the method of matched asymptotic expansions to derive a sequence of simplified models that characterize the roles of distinct interactions over various timescales. In particular, we are able through the asymptotic analysis to provide simplified models that are an excellent substitute for the full model (capturing the explosive growth and decay of thrombin) and approximations for the key experimental measurements used to describe thrombin's characteristic evolution over time. The asymptotic results are validated against numerical simulations.

Compartments: compartment (size 1)

Species
- Fibrinogen: initial 5; fixed
- Fibrin: initial 0; fixed
- PC: initial 92; fixed
- APC: initial 0; fixed
- APC_inactive: initial 0; fixed
- Xa: initial 0; fixed
- Va: initial 0; fixed
- Va:Xa: symbol Va_Xa; initial 0; fixed
- IIa: initial 0; fixed
- V: initial 3; fixed
- II: initial 17; fixed
- Xa:L: symbol Xa_L; initial 0; fixed
- Va:Xa:L: symbol Va_Xa_L; initial 0; fixed
- Xa:ATIII: symbol Xa_ATIII; initial 0; fixed
- Va_inactive: initial 0; fixed
- IIa:ATIII: symbol IIa_ATIII; initial 0; fixed

Rules and equations
- Xa_L = 0.5 * (k_tilde_x + l_tilde_x + Xa - sqrt((k_tilde_x + l_tilde_x + Xa)^2 - 4 * l_tilde_x * Xa))
- Va_Xa_L = 0.5 * (k_tilde_b + l_tilde_b + Va_Xa - sqrt((k_tilde_b + l_tilde_b + Va_Xa)^2 - 4 * l_tilde_b * Va_Xa))
- log_time = log10(time)
- d(Fibrinogen)/dt = (-k_tilde_6) * Fibrinogen
- d(Fibrin)/dt = k_tilde_6 * Fibrinogen
- d(PC)/dt = (-k_tilde_5a) * PC
- d(APC)/dt = k_tilde_5a * PC - k_tilde_5b * APC
- d(APC_inactive)/dt = k_tilde_5b * APC
- d(Xa)/dt = k_tilde_1a * gamma_tilde_1a * exp((-gamma_tilde_1a) * time) + k_tilde_3c * k_tilde_3a * APC * Va_Xa / (Va_Xa + 1) - k_tilde_1b * Xa - k_tilde_3a * Xa * Va
- d(Va)/dt = IIa * V / (V + k_tilde_2am * (1 + Fibrinogen)) + k_tilde_2b * Xa * V / (V + 1 + II) + k_tilde_3b / q_tilde_3a * Va_Xa - APC * Va / (Va + 1) - Xa * Va
- d(Va_Xa)/dt = q_tilde_3a * Xa * Va - k_tilde_3b * Va_Xa - k_tilde_3c * q_tilde_3a * APC * Va_Xa / (Va_Xa + 1)
- d(IIa)/dt = k_tilde_4a * Xa_L * II / (V + 1 + II) + k_tilde_4a * k_tilde_4b * Va_Xa_L * II / (q_tilde_4a * (II + k_tilde_4bm)) - IIa
- d(V)/dt = (-k_tilde_2a) * IIa * V / (V + k_tilde_2am * (1 + Fibrinogen)) - k_tilde_2a * k_tilde_2b * Xa * V / (V + 1 + II)
- d(II)/dt = (-q_tilde_4a) * Xa_L * II / (V + 1 + II) - k_tilde_4b * Va_Xa_L * II / (II + k_tilde_4bm)
- d(Xa_ATIII)/dt = k_tilde_1b * Xa + k_tilde_3a * k_tilde_3b / q_tilde_3a * Va_Xa
- d(Va_inactive)/dt = APC * Va / (Va + 1) + k_tilde_3c * APC * Va_Xa / (Va_Xa + 1)
- d(IIa_ATIII)/dt = IIa

Parameters
k_tilde_1a = 150; k_tilde_1b = 0.19; k_tilde_2a = 2; k_tilde_2am = 7.2; k_tilde_2b = 0.013; k_tilde_3a = 150; q_tilde_3a = 1; k_tilde_3b = 0.038; k_tilde_3c = 1; k_tilde_4a = 0.12; q_tilde_4a = 0.004; k_tilde_4b = 530
k_tilde_4bm = 3.6; k_tilde_5a = 0.0011; k_tilde_5b = 0.27; k_tilde_6 = 1500; k_tilde_x = 385; k_tilde_b = 0.0005; l_tilde_x = 7.69; l_tilde_b = 0.05; gamma_tilde_1a = 0.77